# ecm interaction fn1
Organism: Homo sapiens
Source: ICELLNET, functional category of intercellular communication
Parent category: receptor

Members (11):
- ITGA2B, ITGA3, ITGA4, ITGA5, ITGA8, ITGA9, ITGAV, ITGB1, ITGB3, ITGB6, ITGB7